Reaction catalysed:
- alpha-D-galactose 1-phosphate + H2O = D-galactose + phosphate
Rhea reactions: alpha-D-galactose 1-phosphate + H2O = D-galactose + phosphate (RHEA:29315)
Cofactors recorded on its proteins: Mg(2+) (9)
Pathways recorded on its proteins:
- Polyol metabolism; myo-inositol biosynthesis; myo-inositol from D-glucose 6-phosphate (9)

Swiss-Prot proteins (9 in 9 organisms):
- Bos taurus (Bovine): IMPA1 (P20456)
- Caenorhabditis elegans: ttx-7 (Q19420)
- Dictyostelium discoideum (Social amoeba): impa1 (Q54U72)
- Homo sapiens (Human): IMPA1 (P29218)
- Mus musculus (Mouse): Impa1 (O55023)
- Pongo abelii (Sumatran orangutan) (Pongo pygmaeus abelii): IMPA1 (Q5R4X0)
- Rattus norvegicus (Rat): Impa1 (P97697)
- Sus scrofa (Pig): IMPA1 (O77591)
- Xenopus laevis (African clawed frog): impa1 (P29219)

This is EC 3.1.3.94, D-galactose 1-phosphate phosphatase.
Class: Hydrolases (EC 3.-.-.-) > Acting on ester bonds (EC 3.1.-.-) > Phosphoric monoester hydrolases (EC 3.1.3.-)
Comments:
- The human enzyme also has the activity of EC 3.1.3.25.
- The enzyme has very low activity with L-galactose 1-phosphate (cf. EC 3.1.3.93).
